Pathway figure: Host responses to Candida albicans: Th17 cells and mucosal candidiasis
Paper: Host responses to Candida albicans: Th17 cells and mucosal candidiasis. Heather R. Conti, et al. Microbes Infect. ;12(7):518-527. PMC2892252
Text mining of the figure suggests these Homo sapiens genes: IL17A, IL17F, IL22, TGFB2, IL21, IL6, TGFB3, CD4, IL5, IL4, IL12B, NELFCD, IL1B, IL12A, TGFB1, IL13, IL23A, STAT3

Caption: (A) Upon activation by signaling through the T-cell receptor and co-stimulatory molecules, naïve CD4+ Th precursor (Thp) cells can differentiate into three lineages of effector T helper (Th) cells, Th1, Th2 or Th17 cells depending on the local cytokine milieu. Each subset produces different cytokines that mediate distinct effector mechanisms. IL-12 is an important cytokine for the development of Th1 cells, which produce IFN-γ, through which they promote CMI and protection against intracellular pathogens. IL-4 promotes the expansion of Th2 cells, which produce IL-4, IL-5 and IL-13 and are important in allergy and protection against helminthes. On the other hand, Th17 cells develop in the presence of IL-1, IL-6 and TGF-β, while IL-23 is important for the expansion, maintenance and function of Th17 cells. Th17 cells are implicated in autoimmunity and protect against extracellular microbes, including C. albicans, a role that was erroneously ascribed to Th1 cells in many instances. The transcription factor STAT3 is very important at many steps exclusively along the Th17-development pathway. (B) C. albicans is recognized, taken up by antigen presenting cells (APCs), such as macrophages and dendritic cells (DCs), processed and presented to T cells. A balanced response to Candida includes the cooperation of many PRRs. Upon recognition of C. albicans yeast and hyphae, CLRs (dectin-1, dectin-2, and the MR) and the NLRP3 inflammasome are important in the generation of a protective Th17-response through the induction of IL-1β, IL-6, and TGF-β.
